24-26-N-linked-Glycan (cpd36730) in ModelSEED biochemistry

formula C70H115N8O47R2, charge 1; SMILES *[NH2+][C@@H](CC(=O)N[C@@H]1O[C@H](CO)[C@@H](O[C@@H]2O[C@H](CO)[C@@H](O[C@@H]3O[C@H](CO[C@H]4O[C@H](CO[C@@H]5O[C@H](CO)[C@@H](O)[C@H](O)[C@H]5NC(C)=O)[C@@H](O)[C@H](O)[C@@H]4O[C@@H]4O[C@H](CO)[C@@H](O)[C@H](O)[C@H]4NC(C)=O)[C@@H](O)[C@H](O[C@H]4O[C@H](CO)[C@@H](O[C@@H]5O[C@H](CO)[C@@H](O)[C@H](O)[C@H]5NC(C)=O)[C@H](O)[C@@H]4O[C@@H]4O[C@H](CO)[C@@H](O)[C@H](O)[C@H]4NC(C)=O)[C@@H]3O)[C@H](O)[C@H]2NC(C)=O)[C@H](O)[C@H]1NC(C)=O)C(*)=O

Synonyms: 26,24 N-linked glycan; N(4)-{beta-D-GlcNAc-(1->2)-[beta-D-GlcNAc-(1->4)]-alpha-D-Man-(1->3)-[beta-D-GlcNAc-(1->2)-[beta-D-GlcNAc-(1->6)]-alpha-D-Man-(1->6)]-beta-D-Man-(1->4)-beta-D-GlcNAc-(1->4)-beta-D-GlcNAc}-L-Asn residue; N(4)-{beta-D-GlcNAc-(1->2)-[beta-D-GlcNAc-(1->4)]-alpha-D-Man-(1->3)-[beta-D-GlcNAc-(1->2)-{beta-D-GlcNAc-(1->6)}-alpha-D-Man-(1->6)]-beta-D-Man-(1->4)-beta-D-GlcNAc-(1->4)-beta-D-GlcNAc}-Asn residue; [(2,4),(2,6)]-N-linked glycan; a {beta-D-GlcNAc-(1->2)-[beta-D-GlcNAc-(1->4)]-alpha-D-Man-(1->3)-[beta-D-GlcNAc-(1->2)-[beta-D-GlcNAc-(1->6)]-alpha-D-Man-(1->6)]-beta-D-Man-(1->4)-beta-D-GlcNAc-(1->4)-beta-D-GlcNAc}-N-Asn-[protein]

MetaCyc 24-26-N-linked-Glycan; ChEBI 139510, 187875

Formed in:
- UDP-N-acetylglucosamine + 24-2-N-linked-Glycan <=> UDP + H+ + 24-26-N-linked-Glycan (rxn44302, EC 2.4.1.155)
Consumed in:
- UDP-N-acetylglucosamine + 24-26-N-linked-Glycan <=> UDP + H+ + 24-246-N-linked-Glycan (rxn43680, EC 2.4.1.201)
- 4 UDP-D-galactopyranose + 24-26-N-linked-Glycan <=> 4 UDP + 4 H+ + Galactosylated-N-Glycan (rxn48414)